Reaction: O2 + Reduced acceptor + Steroid <-> H2O + Acceptor + 17-alpha-Hydroxysteroid (SABIO-RK)